Reaction catalysed:
- Hydrolytically removes 5'-nucleotides successively from the 3'-hydroxy termini of 3'-hydroxy-terminated oligonucleotides
Cofactors recorded on its proteins: Mn(2+) (11), Mg(2+) (11), Zn(2+) (8)

Swiss-Prot proteins (21 in 15 organisms):
- Ailuropoda melanoleuca (Giant panda): FAN1 (D2HNY3)
- Arabidopsis thaliana (Mouse-ear cress): FAN1 (Q5XVJ4)
- Bos taurus (Bovine): ENPP3 (P15396)
- Caenorhabditis briggsae: fan-1 (A8WZU5)
- Caenorhabditis elegans: fan-1 (P90740)
- Danio rerio (Zebrafish) (Brachydanio rerio): fan1 (Q1LWH4)
- Dictyostelium discoideum (Social amoeba): mtmr15 (Q55FW8)
- Homo sapiens (Human): ENPP1 (P22413), ENPP3 (O14638), FAN1 (Q9Y2M0)
- Mus musculus (Mouse): Enpp1 (P06802), Enpp3 (Q6DYE8), Fan1 (Q69ZT1)
- Oryza sativa subsp. japonica (Rice): Os06g0171800 (Q5SNL7)
- Pongo abelii (Sumatran orangutan) (Pongo pygmaeus abelii): ENPP3 (Q5R5M5)
- Pseudomonas aeruginosa (strain ATCC 15692 / DSM 22644 / CIP 104116 / JCM 14847 / LMG 12228 / 1C / PRS 101 / PAO1): fan1 (Q9I2N0)
- Rattus norvegicus (Rat): Enpp1 (Q924C3), Enpp3 (P97675)
- Saccharomyces cerevisiae (strain ATCC 204508 / S288c) (Baker's yeast): NPP1 (P25353), NPP2 (P39997)
- Schizosaccharomyces pombe (strain 972 / ATCC 24843) (Fission yeast): SPBC146.06c (Q9Y804)

This is EC 3.1.4.1, phosphodiesterase I.
Other names: 5'-exonuclease; 5'-NPDase; 5'NPDE; 5'-nucleotide phosphodiesterase; 5' nucleotide phosphodiesterase/alkaline phosphodiesterase I; 5'-PDase; 5'-PDE; 5'-phosphodiesterase; alkaline phosphodiesterase; exonuclease I; nucleotide pyrophosphatase/phosphodiesterase I; oligonucleate 5'-nucleotidohydrolase; orthophosphoric diester phosphohydrolase; PDE I; phosphodiesterase
Class: Hydrolases (EC 3.-.-.-) > Acting on ester bonds (EC 3.1.-.-) > Phosphoric diester hydrolases (EC 3.1.4.-)
Comments:
- Hydrolyzes both ribonucleotides and deoxyribonucleotides.
- Has low activity toward polynucleotides.
- A 3'-phosphate terminus on the substrate inhibits hydrolysis.
